MNXR195919: reaction in the MetaNetX namespace

Reaction: dTDP-L-oleandrose + Avermectin A2b aglycone = Avermectin A2b monosaccharide + dTDP + 3 H(+)
Mass and charge balanced.
Compounds:
- dTDP-L-oleandrose (MNXM1082; chebi:29732), C17H28N2O14P2, charge 0, SMILES CO[C@H]1C[C@@H](OP(=O)(O)OP(=O)(O)OC[C@H]2O[C@@H](N3C=C(C)C(=O)NC3=O)C[C@@H]2O)O[C@@H](C)[C@@H]1O
- Avermectin A2b aglycone (MNXM7092; chebi:29532), C34H50O9, charge 0, SMILES CO[C@@H]1C(C)=C[C@H]2C(=O)O[C@H]3C[C@@H](C/C=C(\C)[C@@H](O)[C@@H](C)/C=C/C=C4\CO[C@H]1[C@@]42O)O[C@]1(C3)C[C@H](O)[C@H](C)[C@@H](C(C)C)O1
- Avermectin A2b monosaccharide (MNXM1370812; chebi:29533), C41H62O12, charge 0, SMILES CO[C@H]1C[C@H](O[C@@H]2/C(C)=C/C[C@@H]3C[C@@H](C[C@]4(C[C@H](O)[C@H](C)[C@@H](C(C)C)O4)O3)OC(=O)[C@@H]3C=C(C)[C@@H](OC)[C@H]4OC/C(=C\C=C\[C@@H]2C)[C@]43O)O[C@@H](C)[C@@H]1O
- dTDP (MNXM152; chebi:58369), C10H13N2O11P2, charge -3, SMILES CC1=CN([C@H]2C[C@H](O)[C@@H](COP(=O)([O-])OP(=O)([O-])[O-])O2)C(=O)NC1=O
- H(+) (MNXM1; mnx:PROTON), H, charge 1, SMILES [H+]
EC numbers: 2.4.1.-

The same reaction in each source database:
- KEGG R06494: Avermectin A2b aglycone + dTDP-L-oleandrose <=> Avermectin A2b monosaccharide + dTDP
